Subunit: CEACAM6
Organism: Homo sapiens

Complexes listed under this subunit:
CEACAM6 x2 [PDB; PDB:4y8a, PDB:4whc]
CEACAM8 x6, CEACAM6 x6 [PDB; PDB:4yiq, PDB:4wtz]